Increased, Atrioventricular block and bradycardia leads to Respiratory distress/arrest
Key event relationship 591, AOP-Wiki
Upstream event: Increased, Atrioventricular block and bradycardia
Downstream event: Respiratory distress/arrest

Part of:
- Sodium channel inhibition leading to congenital malformations (AOP 94)